SP2: innate immunity interactions
Curated in InnateDB. Organism: Homo sapiens.

- APP interacts with SP2 (physical association). protein array, PMID 21832049
- SP2 interacts with Socs1 (physical association; Socs1 dna). electrophoretic mobility supershift assay, keratinocyte, keratinocyte cell line, PMID 19482358